Pathway: L-proline biosynthesis
Organism: Aliivibrio fischeri (strain ATCC 700601 / ES114) (Vibrio fischeri)

Class: Amino-acid biosynthesis

Sub-pathway: L-glutamate 5-semialdehyde from L-glutamate
Step 1 of 2: Glutamate 5-kinase, gene proB (VF_0740), UniProt Q5E6W1, EC 2.7.2.11
  L-glutamate + ATP = L-glutamyl 5-phosphate + ADP [RHEA:14877]
  Location: Cytoplasm
  Evidence for the pathway: by sequence model
Step 2 of 2: Gamma-glutamyl phosphate reductase, gene proA (VF_0741), UniProt Q5E6W0, EC 1.2.1.41
  L-glutamate 5-semialdehyde + phosphate + NADP(+) = L-glutamyl 5-phosphate + NADPH + H(+) [RHEA:19541]
  Location: Cytoplasm
  Evidence for the pathway: by sequence model
